Organism: Homo sapiens
Source: PhosphoSitePlus regulatory sites

Modified sites with a known effect (1):
- S613 phosphorylation: CRRRRLGsVMRPTED | domain UCH | function: intracellular localization | process: carcinogenesis, induced; cell growth, induced; transcription, induced | PMID 34131114

Protein: USP35 (ubiquitin specific peptidase 35)
Protein type: DEUBIQUITINASE; EC 3.4.19.12; Protease; Ubiquitin conjugating system; Ubiquitin-specific protease
UniProt: Q9P2H5
